rno-miR-130b-3p
Rattus norvegicus, miRTarBase

Content: experimentally tested microRNA to target interactions; genes are those of the organism named

Repressed targets with strong evidence (1):
- Cyld (CYLD lysine 63 deubiquitinase): Luciferase reporter assay, qRT-PCR, Western blot; PMID 28412322
